Protein lipoylation via endogenous pathway in Ruthia magnifica subsp. Calyptogena magnifica

Class: Protein modification

Sub-pathway: protein N(6)-(lipoyl)lysine from octanoyl-[acyl-carrier-protein]
Step 1 of 2: Octanoyltransferase, gene lipB (Rmag_0542), UniProt A1AWI7, EC 2.3.1.181
  octanoyl-[ACP] + L-lysyl-[protein] = N(6)-octanoyl-L-lysyl-[protein] + holo-[ACP] + H(+) [RHEA:17665]
  Location: Cytoplasm
  Evidence for the pathway: by sequence model
Step 2 of 2: Lipoyl synthase, gene lipA (Rmag_0543), UniProt A1AWI8, EC 2.8.1.8
  [[Fe-S] cluster scaffold protein carrying a second [4Fe-4S](2+) cluster] + N(6)-octanoyl-L-lysyl-[protein] + 2 oxidized [2Fe-2S]-[ferredoxin] + 2 S-adenosyl-L-methionine + 4 H(+) = [[Fe-S] cluster scaffold protein] + N(6)-[(R)-dihydrolipoyl]-L-lysyl-[protein] + 4 Fe(3+) + 2 hydrogen sulfide + 2 5'-deoxyadenosine + 2 L-methionine + 2 reduced [2Fe-2S]-[ferredoxin] [RHEA:16585]
  Cofactors: [4Fe-4S] cluster
  Location: Cytoplasm
  Evidence for the pathway: by sequence model
